A KEGG ortholog group

Pathways
- Vancomycin resistance (map01502)
- Two-component system (map02020)

Modules
- Vancomycin resistance, D-Ala-D-Lac type (M00651)

Functional classification
- KEGG Orthology (KO) > Brite Hierarchies > Protein families: metabolism > Protein kinases
- KEGG Orthology (KO) > Brite Hierarchies > Protein families: signaling and cellular processes > Two-component system
- KEGG Orthology (KO) > Brite Hierarchies > Protein families: signaling and cellular processes > Antimicrobial resistance genes
- Enzymes > 2. Transferases > 2.7  Transferring phosphorus-containing groups > 2.7.13  Protein-histidine kinases > 2.7.13.3  histidine kinase
- Protein kinases > Histidine kinases > OmpR family
- Two-component system > OmpR family > VanS-VanR (actinomycete type vancomycin resistance)
- Antimicrobial resistance genes > Gene sets > Vancomycin resistance modules > Vancomycin resistance, D-Ala-D-Lac type

Name of this ortholog: two-component system, OmpR family, sensor histidine kinase VanS
KEGG ortholog K18351
Symbol: vanSAc
EC: 2.7.13.3

Cross-references
- COG: COG0642
- GO: 0000155

References
- Hong HJ et al. Characterization of an inducible vancomycin resistance system in Streptomyces coelicolor reveals a novel gene (vanK) required for drug resistance. Mol Microbiol 52:1107-21 (2004) doi:10.1111/j.1365-2958.2004.04032.x
